L-lysine biosynthesis via DAP pathway in Jannaschia sp. (strain CCS1)

Class: Amino-acid biosynthesis

Sub-pathway: (S)-tetrahydrodipicolinate from L-aspartate
Step 3 of 4: 4-hydroxy-tetrahydrodipicolinate synthase, gene dapA (Jann_0033), UniProt Q28WG2, EC 4.3.3.7
  L-aspartate 4-semialdehyde + pyruvate = (2S,4S)-4-hydroxy-2,3,4,5-tetrahydrodipicolinate + H2O + H(+) [RHEA:34171]
  Location: Cytoplasm
  Function: Catalyzes the condensation of (S)-aspartate-beta-semialdehyde [(S)-ASA] and pyruvate to 4-hydroxy-tetrahydrodipicolinate (HTPA).
  Evidence for the pathway: by sequence model

Sub-pathway: LL-2,6-diaminopimelate from (S)-tetrahydrodipicolinate (succinylase route)
Step 1 of 3: 2,3,4,5-tetrahydropyridine-2,6-dicarboxylate N-succinyltransferase, gene dapD (Jann_0349), UniProt Q28VJ6, EC 2.3.1.117
  (S)-2,3,4,5-tetrahydrodipicolinate + succinyl-CoA + H2O = (S)-2-succinylamino-6-oxoheptanedioate + CoA [RHEA:17325]
  Location: Cytoplasm
  Evidence for the pathway: by sequence model
Step 3 of 3: Succinyl-diaminopimelate desuccinylase, gene dapE (Jann_0354), UniProt Q28VJ1, EC 3.5.1.18
  N-succinyl-(2S,6S)-2,6-diaminopimelate + H2O = (2S,6S)-2,6-diaminopimelate + succinate [RHEA:22608]
  Cofactors: Zn(2+), Co(2+)
  Function: Catalyzes the hydrolysis of N-succinyl-L,L-diaminopimelic acid (SDAP), forming succinate and LL-2,6-diaminopimelate (DAP), an intermediate involved in the bacterial biosynthesis of lysine and meso-diaminopimelic acid, an essential component of bacterial cell walls.
  Evidence for the pathway: by sequence model
